Caption: A novel pathway for butanol and isobutanol production. Metabolic pathway for butanol and isobutanol production from glycine in S. cerevisiae through the glyoxylate, β-ethylmalate and α-ketoacids intermediates (grey background arrows). The enzymatic activities involved and the associated gene(s) are also represented. Numbers inside circles indicates the steps of the pathway discussed in this study. The hypothesized isomerisation of α-ketovalerate into α-isoketovalerate is indicated by black arrow.
Paper: A novel pathway to produce butanol and isobutanol in Saccharomyces cerevisiae. Paola Branduardi, et al. Biotechnol Biofuels. 2013;6:68-68. PMC3662618, F1
Pathway figure: A novel pathway for butanol and isobutanol production
